Pyridoxine 5'-phosphate biosynthesis in Sulfurihydrogenibium sp. (strain YO3AOP1)

Class: Cofactor biosynthesis

Sub-pathway: pyridoxine 5'-phosphate from D-erythrose 4-phosphate
Step 4 of 5: 4-hydroxythreonine-4-phosphate dehydrogenase, gene pdxA (SYO3AOP1_0946), UniProt B2V9E6, EC 1.1.1.262
  4-(phosphooxy)-L-threonine + NAD(+) = 3-amino-2-oxopropyl phosphate + CO2 + NADH [RHEA:32275]
  Cofactors: a divalent metal cation
  Location: Cytoplasm
  Function: Catalyzes the NAD(P)-dependent oxidation of 4-(phosphooxy)-L-threonine (HTP) into 2-amino-3-oxo-4-(phosphooxy)butyric acid which spontaneously decarboxylates to form 3-amino-2-oxopropyl phosphate (AHAP).
  Evidence for the pathway: by similarity
Step 5 of 5: Pyridoxine 5'-phosphate synthase, gene pdxJ (SYO3AOP1_1675), UniProt B2V6U1, EC 2.6.99.2
  3-amino-2-oxopropyl phosphate + 1-deoxy-D-xylulose 5-phosphate = pyridoxine 5'-phosphate + phosphate + 2 H2O + H(+) [RHEA:15265]
  Location: Cytoplasm
  Function: Catalyzes the complicated ring closure reaction between the two acyclic compounds 1-deoxy-D-xylulose-5-phosphate (DXP) and 3-amino-2-oxopropyl phosphate (1-amino-acetone-3-phosphate or AAP) to form pyridoxine 5'-phosphate (PNP) and inorganic phosphate.
  Evidence for the pathway: by sequence model
